# SCO1568 regulon

Organism: Streptomyces coelicolor A3(2)
Source: Abasy Atlas

Activated targets (1):
- SCO1568, TetR family transcriptional regulator: strong evidence

Targets with no stated sign (1):
- pqrB (SCO1567), transmembrane-transport protein: weak evidence
